Vps34 Complex I
Homo sapiens, CORUM

It was shown that NRBF2 is a new member of Vps34 Complex I, and regulates the induction of autophagy in response to serum starvation.

Synonyms: ATG14-BECN1-NRBF2-PIK3C3-PIC3R4 complex
Functions: positive regulation of macroautophagy
Cell line: HEK 293T cells
Purification: anti tag coimmunoprecipitation
Reference: PMID 24785657

Subunits (5):
- PIK3R4 (phosphoinositide-3-kinase regulatory subunit 4): Phosphoinositide 3-kinase regulatory subunit 4
- NRBF2 (nuclear receptor binding factor 2): Nuclear receptor-binding factor 2
- PIK3C3 (phosphatidylinositol 3-kinase catalytic subunit type 3): Phosphatidylinositol 3-kinase catalytic subunit type 3
- ATG14 (autophagy related 14): Beclin 1-associated autophagy-related key regulator
- BECN1 (beclin 1): Beclin-1
